Organism: Bacillus subtilis 168
Source: SubtiWiki

Genes in order:
1. yitI (BSU_11000): unknown
2. yitH (BSU_10990): unknown

Operon: yitI to yitH operon
